HSD17B11, hydroxysteroid (17-beta) dehydrogenase 11 (Homo sapiens)
============================================================

Lipid-related gene in the LIPID MAPS Proteome Database (LMP002997). Gene ID 51170. UniProt Q8NBQ5.

Synonyms: 17-BETA-HSD11; 17-BETA-HSDXI; 17BHSD11; DHRS8; PAN1B; RETSDR2; SDR16C2
Alternate names: estradiol 17-beta-dehydrogenase 11; CTCL tumor antigen HD-CL-03; CTCL-associated antigen HD-CL-03; dehydrogenase/reductase SDR family member 8; 17-beta-hydroxysteroid dehydrogenase type XI; retinal short-chain dehydrogenase/reductase 2; cutaneous T-cell lymphoma-associated antigen HD-CL-03; short chain dehydrogenase/reductase family 16C, member 2
Map Location: 4q22.1
EC Number: 1.1.1.62
Summary: Short-chain alcohol dehydrogenases, such as HSD17B11, metabolize secondary alcohols and ketones (Brereton et al., 2001 [PubMed 11165019]).[supplied by OMIM, Jun 2009]
Catalytic Activity: 17-beta-estradiol + NAD(P)(+) = estrone + NAD(P)H.
Function: Can convert androstan-3-alpha,17-beta-diol (3-alpha- diol) to androsterone in vitro, suggesting that it may participate in androgen metabolism during steroidogenesis. May act by metabolizing compounds that stimulate steroid synthesis and/or by generating metabolites that inhibit it. Has no activity toward DHEA (dehydroepiandrosterone), or A-dione (4-androste-3,17-dione), and only a slight activity toward testosterone to A-dione. Tumor- associated antigen in cutaneous T-cell lymphoma.
Similarity: Belongs to the short-chain dehydrogenases/reductases (SDR) family. 17-beta-HSD 3 subfamily.
Subcellular Location: Secreted .
Tissue Specificity: Present at high level in steroidogenic cells such as syncytiotrophoblasts, sebaceous gland, Leydig cells, and granulosa cells of the dominant follicle and corpus luteum. In lung, it is detected in the ciliated epithelium and in acini of adult trachea, in bronchioles, but not in alveoli. In the eye, it is detected in the nonpigmented epithelium of the ciliary body and, at lower level, in the inner nuclear layer of the retina (at protein level). Widely expressed. Highly expressed in retina, pancreas, kidney, liver, lung, adrenal, small intestine, ovary and heart. {ECO
BioCyc pathways: estrogen biosynthesis
GO function: estradiol 17-beta-dehydrogenase activity (IEA); steroid dehydrogenase activity (IDA)
GO process: androgen catabolic process (IDA); steroid biosynthetic process (IEA)
GO component: cytoplasm (IDA); extracellular region (IEA); lipid particle (IDA)
Domains: Glucose/ribitol dehydrogenase; NAD(P)-binding domain; Short-chain dehydrogenase/reductase SDR